Organism: Homo sapiens
Source: DisGeNet, disease

Members (4):
1. APC, BAP1, MLH1, TP53

Category: Central Nervous System Neoplasms